Transcriptional effects in zebrafish liver after feeding with 25% of maize substitution
Optimizing the Use of Zebrafish Feeding Trials for the Safety Evaluation of Genetically Modified Crops. Isabelle J. Gabriëls, et al. Int J Mol Sci. 2019 Mar;20(6):1472. PMC6471220, F3

Transcriptional effects in zebrafish liver after feeding with 25% of maize substitution. (a) Pie chart summarizing the GO classes affected by feeding with 25% maize. Most differentially transcribed genes (63%) were related to metabolic processes. Details are given for affected pathways related to (b) carbohydrate, lipid and purine/pyrimidine metabolism and (c) amino acid metabolism. Green indicates downregulation and red indicates upregulation relative to 0% maize substitution (false discovery rate: p < 0.05). Dotted arrows represent endocrine regulation, solid arrows indicate pathway conversion steps.

Text mining of the figure suggests these Homo sapiens genes: ACACA, INS, FAS, GDA, APOE, ODC1, MAT1A, CTH, BCKDK, PAH, SLC16A10, SLC38A4, SON
